Curated chemical-gene interactions, Comparative Toxicogenomics Database
Organism: Mesocricetus auratus

The compound results in increased cleavage of protein:
- CASP3 (PMID 17175248)

Interactions in context:
- Guanosine inhibits the reaction [the compound results in increased cleavage of CASP3 protein] (PMID 17175248)
- Guanosine inhibits the reaction [the compound results in increased phosphorylation of and results in increased activity of MAPK1 protein] (PMID 17175248)
- the compound results in increased phosphorylation of and results in increased activity of MAPK1 protein (PMID 17175248)
- Guanosine inhibits the reaction [the compound results in increased phosphorylation of and results in increased activity of MAPK3 protein] (PMID 17175248)
- the compound results in increased phosphorylation of and results in increased activity of MAPK3 protein (PMID 17175248)
- Guanosine inhibits the reaction [the compound results in increased phosphorylation of and results in increased activity of MAPK8 protein] (PMID 17175248)
- the compound results in increased phosphorylation of and results in increased activity of MAPK8 protein (PMID 17175248)
- Guanosine inhibits the reaction [the compound results in increased phosphorylation of and results in increased activity of MAPK9 protein] (PMID 17175248)
- the compound results in increased phosphorylation of and results in increased activity of MAPK9 protein (PMID 17175248)

Effects on cell and tissue processes:
- Guanosine inhibits the reaction [the compound results in increased apoptotic process], in Islets of Langerhans, Cell Line (PMID 17175248)
- the compound results in increased apoptotic process, in Islets of Langerhans, Cell Line (PMID 17175248)
- Guanosine inhibits the reaction [the compound results in increased MAPK cascade], in Islets of Langerhans, Cell Line (PMID 17175248)
- the compound results in increased MAPK cascade, in Islets of Langerhans, Cell Line (PMID 17175248)
- the compound analog results in decreased viral genome replication, in Kidney, Fibroblasts, Cell Line (PMID 30918074)
- the compound results in decreased viral genome replication, in Kidney, Fibroblasts, Cell Line (PMID 30918074)
- the compound analog results in decreased viral life cycle, in Kidney, Fibroblasts, Cell Line (PMID 30918074)
- the compound results in decreased viral life cycle, in Kidney, Fibroblasts, Cell Line (PMID 30918074)

Compound: Mycophenolic Acid (MeSH D009173)
